MNXR164525: reaction in the MetaNetX namespace

Reaction: dihydroprecondylocarpine acetate (MNXM746843) = dihydroprecondylocarpine acetate (enamine form) (MNXM819153)
Mass and charge balanced.
Compounds:
- dihydroprecondylocarpine acetate (MNXM746843; chebi:142770), C23H29N2O4, charge 1, SMILES CCC1C=[N+]2CCC3=C(NC4=C3C=CC=C4)[C@@](COC(C)=O)(C(=O)OC)[C@H]1CC2
- dihydroprecondylocarpine acetate (enamine form) (MNXM819153; chebi:230485), C23H29N2O4, charge 1, SMILES CCC1=C[NH+]2CCC3=C(NC4=C3C=CC=C4)[C@@](COC(C)=O)(C(=O)OC)[C@H]1CC2

The same reaction in each source database:
- MetaCyc RXN-19977: dihydroprecondylocarpine acetate <=> dihydroprecondylocarpine acetate (enamine form)
- Rhea 81299: dihydroprecondylocarpine acetate = dihydroprecondylocarpine acetate (enamine form)
